Curated chemical-gene interactions, Comparative Toxicogenomics Database
Organism: Ciconia ciconia

The compound results in increased activity of protein:
- CAT, CP, GSR (PMID 18600367)

Compound: Environmental Pollutants (MeSH D004785)
